Reactions recorded in ECMDB (Escherichia coli K-12 MG1655)

gly-gln + Water => Glycine + L-Glutamine
glycyl-L-glutamate + Water => Glycine + L-Glutamate
methionine-alanine dipeptide + Water => L-Methionine + L-Alanine
gly-asp + Water => Glycine + L-Aspartic acid
glycylproline + Water => Glycine + L-Proline
Hydrogen ion + 3-Dehydro-L-gulonate 6-phosphate => L-Xylulose 5-phosphate + Carbon dioxide
1-Hydroxy-2-methyl-2-butenyl 4-diphosphate + Water + Oxidized-ferredoxins <= 2-C-Methyl-D-erythritol-2,4-cyclodiphosphate + Hydrogen ion + Reduced-ferredoxins
Xanthine + NAD + Water => Uric acid + NADH + Hydrogen ion
2-Oxepin-2(3H)-ylideneacetyl-CoA + Water => 3-oxo-5,6-dehydrosuberyl-CoA semialdehyde
3-oxo-5,6-dehydrosuberyl-CoA semialdehyde + NADP + Water => 3-Oxo-5,6-dehydrosuberyl-CoA + NADPH + Hydrogen ion
S-Formylglutathione + Water => Hydrogen ion + Formic acid + Glutathione
Adenosine triphosphate + 5-Amino-1-(5-phospho-D-ribosyl)imidazole-4-carboxylate + L-Aspartic acid => Hydrogen ion + ADP + Phosphate + SAICAR (R04591)
NADP + Shikimic acid <= Hydrogen ion + NADPH + 3-Dehydro-shikimate
Shikimic acid + Adenosine triphosphate => Hydrogen ion + Shikimate 3-phosphate + ADP
Acetyl-CoA + Spermidine <=> N1-Acetylspermidine + Hydrogen ion + Coenzyme A
N2-Succinyl-L-arginine + Water => N2-Succinyl-L-ornithine + Ammonia + Carbon dioxide (R04189; PMID 22102590)
N2-Succinyl-L-glutamic acid 5-semialdehyde + NAD + Water => N2-succinylglutamate + NADH + Hydrogen ion
N2-succinylglutamate + Water => Succinic acid + L-Glutamate
N2-Succinyl-L-ornithine + Oxoglutaric acid => N2-Succinyl-L-glutamic acid 5-semialdehyde + L-Glutamate (PMID 22102590)
Water + a sugar phosphate => a sugar + Phosphate
Hydrogen ion + Superoxide anion => Hydrogen peroxide + Oxygen
2,3,2',3'-Tetrakis(3-hydroxytetradecanoyl)-D-glucosaminyl-1,6-beta-D-glucosamine 1-phosphate + Adenosine triphosphate <=> Hydrogen ion + lipid IVA + ADP
Thiamine monophosphate + Adenosine triphosphate => Thiamine pyrophosphate + ADP
Hydrogen ion + 4-Methyl-5-(2-phosphoethyl)-thiazole + 2-Methyl-4-amino-5-hydroxymethylpyrimidine diphosphate => Thiamine monophosphate + Pyrophosphate
Adenosine triphosphate + 5-(2-Hydroxyethyl)-4-methylthiazole => Hydrogen ion + ADP + 4-Methyl-5-(2-phosphoethyl)-thiazole (R04448)
Thiamine + Adenosine triphosphate => Hydrogen ion + Thiamine monophosphate + ADP
L-Threonine => Hydrogen ion + 2-Ketobutyric acid + Ammonia (R00996; PMID 22102590)
O-Phosphohomoserine + Water => Phosphate + L-Threonine (R01466)
Thymidine + Adenosine triphosphate => Hydrogen ion + 5-Thymidylic acid + ADP
Acetoacetic acid + Acetyl-CoA => Acetoacetyl-CoA + Acetic acid (R01359; PMID 21988831)
Phosphoenolpyruvic acid + Chitobiose => Pyruvic acid + Diacetylchitobiose-6-phosphate
Magnesium + Water + Adenosine triphosphate => Magnesium + Phosphate + ADP + Hydrogen ion
Adenosine triphosphate + Arsenate + Water => ADP + Arsenate + Phosphate + Hydrogen ion
Cu+ + Water + Adenosine triphosphate => Cu+ + Phosphate + ADP + Hydrogen ion
Adenosine triphosphate + Water + N-Acetyl-D-glucosamine => N-Acetyl-D-glucosamine + ADP + Phosphate + Hydrogen ion
alpha-Ketoglutarate + L-Alanine <=> L-Glutamate + Pyruvic acid (R00258; PMID 21988831)
Trehalose 6-phosphate + Water => Glucose 6-phosphate + b-D-Glucose
Trehalose + Water => b-D-Glucose + D-Glucose
UDP-Glucose + α-D-glucose 6-phosphate => Hydrogen ion + Uridine 5'-diphosphate + Trehalose 6-phosphate
NAD(P)+ + Glyceric acid <= NAD(P)H + Tartronate semialdehyde + Hydrogen ion
D-Glutamic acid + UDP-N-Acetylmuramoyl-L-alanine + Adenosine triphosphate => Hydrogen ion + UDP-N-Acetylmuramoyl-L-alanyl-D-glutamate + Phosphate + ADP
meso-diaminopimelate + UDP-N-Acetylmuramoyl-L-alanyl-D-glutamate + Adenosine triphosphate => Hydrogen ion + UDP-N-Acetylmuramoyl-L-alanyl-D-glutamyl-meso-2,6-diaminoheptanedioate + Phosphate + ADP
UDP-3-O-(3-Hydroxymyristoyl)-N-acetylglucosamine + Water => UDP-3-O-(3-Hydroxytetradecanoyl)-D-glucosamine + Acetic acid
Undecaprenyl-N-acetyl-alpha-D-glucosaminyl-pyrophosphate + UDP-N-Acetyl-D-mannosaminouronate <=> Hydrogen ion + Undecaprenyl phosphate + Uridine 5'-diphosphate
UDP-N-Acetyl-D-mannosamine + NAD + Water <=> UDP-N-Acetyl-D-mannosaminouronate + NADH + Hydrogen ion
Uridine diphosphate-N-acetylglucosamine + Phosphoenolpyruvic acid => UDP-N-Acetyl-3-(1-carboxyvinyl)-D-glucosamine + Phosphate
NADP + UDP-N-Acetylmuraminate <= Hydrogen ion + NADPH + UDP-N-Acetyl-3-(1-carboxyvinyl)-D-glucosamine
a UDP-sugar + Water => Uridine 5'-monophosphate + an α-D-aldose-1-phosphate + Hydrogen ion
UDP-Glucose + Water + NAD => Hydrogen ion + NADH + Uridine diphosphate glucuronic acid
Undecaprenyl diphosphate + Water => Hydrogen ion + Di-trans,poly-cis-undecaprenyl phosphate + Phosphate
(S)-Ureidoglycolic acid => Urea + Glyoxylic acid
Uridine + Water => D-ribose + Uracil
Hydrogen ion + Uroporphyrinogen III => Carbon dioxide + Coproporphyrinogen III (PMID 22102590)
Acetyl-CoA + Phosphate <=> Acetylphosphate + Coenzyme A (R00230; PMID 21988831)
Xanthylic acid + Pyrophosphate <= Xanthine + Phosphoribosyl pyrophosphate (R02142)
Hydrogen ion + 2,5-Diketo-D-gluconate + NADPH <=> 5-Keto-D-gluconate + NADP
Hydrogen ion + 2-Dehydro-D-gluconate + NADPH <=> L-Idonate + NADP
3-Hydroxyisobutyric acid + NAD <=> 2-Aminomalonate semialdehyde + NADH
Acetyl-ACP + Hydrogen ion + Malonyl-[acyl-carrier protein] => acyl carrier protein + Acetoacetyl-ACP + Carbon dioxide (PMID 21988831)
Dodecanoyl-ACP (n-C12:0ACP) + Hydrogen ion + Malonyl-[acyl-carrier protein] => 3 -Oxotetradecanoyl-[acyl-carrier protein] + acyl carrier protein + Carbon dioxide (PMID 21988831)